SynGO synapse annotation of Vgf
GO-CAM causal activity model. Organism: Rattus norvegicus.
Rationale: Exogenous VGF peptides acutely enhance synaptic activity. 30/4/2018 Pim - The authors show that BDNF-increases the expression of immediate Early Gene and of the VGF peptide. The VGF peptide is shown to modulate synaptic transmission when applied in culture.. Experimental description: "Low-density cultures of dissociated embryonic day 18 rat hippocampi (Sprague Dawley) ..." p. 10801
Gene products: Vgf

Annotated activities:
1. activity of Vgf [cell-based assay, patch-clamp recording, pharmacological assay: PMID 14645472]
   part of: modulation of chemical synaptic transmission (occurs in glutamatergic synapse (part of hippocampal formation)) [PMID 14645472]